# CodY regulon

Organism: Streptococcus gordonii str. Challis substr. CH1
Source: RegPrecise 3
Regulator type: Transcription factor
Regulation mode: repressor (activator)
Size: 42 genes in 21 operons
Method: comparative genomics reconstruction; positions are relative to the first gene's start codon

Regulated operons:
Operon codY-pncA
  Site: AATTTTCAGATAATT at -71 (score 5.6)
  codY (SGO_0431): Nutrient limitation global transcriptional regulator CodY, CodY family
  pncA (SGO_0432): Nicotinamidase (EC 3.5.1.19)
Operon gdhA
  Site: AATTTTCAGAAAATT at -95 (score 5.8)
  gdhA (SGO_0276): NADP-specific glutamate dehydrogenase (EC 1.4.1.4)
Operon ilvE
  Site: AATTTTCTGAAAATT at -99 (score 5.8)
  ilvE (SGO_1238): Branched-chain amino acid aminotransferase (EC 2.6.1.42)
Operon oppA2-oppB2-oppC2-oppD2-oppF2
  Site: AATATTCTGACAATT at -90 (score 5.2)
  oppA2 (SGO_1712): Oligopeptide ABC transporter, substrate-binding protein (TC 3.A.1.5.1)
  oppB2 (SGO_1711): Oligopeptide ABC transporter, permease protein 1 (TC 3.A.1.5.1)
  oppC2 (SGO_1710): Oligopeptide ABC transporter, permease protein 2 (TC 3.A.1.5.1)
  oppD2 (SGO_1709): Oligopeptide ABC transporter, ATP-binding protein 1 (TC 3.A.1.5.1)
  oppF2 (SGO_1708): Oligopeptide ABC transporter, ATP-binding protein 2 (TC 3.A.1.5.1)
Operon SMU.1109
  Sites: TATTTTCCGAAAATT at -102 (score 4.8); AATTATCTGAAAATT at -42 (score 5.6)
  SMU.1109 (SGO_1506): Predicted Mn2+/Fe2+ transporter, NRAMP family
Operon ubiE
  Site: AAATGTCAGAAAATT at -60 (score 5.2)
  ubiE (SGO_0226): SAM-dependent methyltransferase
Operon thrC
  Site: AATTTTCTGATAAAT at -57 (score 5.2)
  thrC (SGO_0139): Threonine synthase (EC 4.2.3.1)
Operon adhB1
  Site: AATTGTCTGAAAATT at -282 (score 5.4)
  adhB1 (SGO_0565): Alcohol dehydrogenase (EC 1.1.1.1)
Operon ilvB-ilvN-ilvC-ilvA
  Sites: AATTTTCTGAAAATT at -249 (score 5.8); AATTTTTTGACAATT at -27 (score 5.1)
  ilvB (SGO_0526): Acetolactate synthase large subunit (EC 2.2.1.6)
  ilvN (SGO_0527): Acetolactate synthase small subunit (EC 2.2.1.6)
  ilvC (SGO_0528): Ketol-acid reductoisomerase (EC 1.1.1.86)
  ilvA (SGO_0529): Threonine dehydratase (EC 4.3.1.19)
Operon rpoB-rpoC
  Site: ATTTTTCTGAAAATT at -222 (score 5.4)
  rpoB (SGO_1927): DNA-directed RNA polymerase beta subunit (EC 2.7.7.6)
  rpoC (SGO_1926): DNA-directed RNA polymerase beta' subunit (EC 2.7.7.6)
Operon ilvD
  Site: AAAATTCTGAAAATT at -95 (score 5.3)
  ilvD (SGO_2064): Dihydroxy-acid dehydratase (EC 4.2.1.9)
Operon asd-dapA
  Site: AATTTTTAGAAAATT at -29 (score 5.5)
  asd (SGO_1206): Aspartate-semialdehyde dehydrogenase (EC 1.2.1.11)
  dapA (SGO_1205): Dihydrodipicolinate synthase (EC 4.2.1.52)
Operon acuB
  Site: AATTTTTAGAAACTT at -173 (score 4.8)
  acuB (SGO_1625): Acetoin utilization protein AcuB
Operon pepF
  Site: AATTTCCAGAAAATG at 22 (score 4.5)
  pepF (SGO_0342): Oligoendopeptidase F
Operon yfjA
  Site: TATATTCAGAAAATT at -87 (score 5.1)
  yfjA (SGO_0911): Conserved hypothetical protein
Operon efeO-efeB-efeU-tatC-tatA
  Site: AATTATCTGACAATT at -83 (score 5.2)
  efeO (SGO_1165): Ferrous iron transport periplasmic protein EfeO, contains peptidase-M75 domain and (frequently) cupredoxin-like domain
  efeB (SGO_1164): Ferrous iron transport peroxidase EfeB
  efeU (SGO_1163): Ferrous iron transport permease EfeU
  tatC (SGO_1162): Twin-arginine translocation protein TatC
  tatA (SGO_1161): Twin-arginine translocation protein TatA
Operon scpC
  Site: AATTTTCAGACAATT at -55 (score 5.4)
  scpC (SGO_0566): Serine endopeptidase ScpC (EC 3.4.21.-)
Operon ymdE
  Site: AAAATTCAGAAAATT at -42 (score 5.3)
  ymdE (SGO_0476): Conserved hypothetical protein
Operon str1582-str1581-str1580-str1579
  Site: TATTTTCAGAATAAT at -248 (score 4.8)
  str1582 (SGO_0985): Predicted amino acid ABC transporter, permease protein 1
  str1581 (SGO_0984): Predicted amino acid ABC transporter, permease protein 2
  str1580 (SGO_0983): Predicted amino acid ABC transporter, ATP-binding protein
  str1579 (SGO_0982): Predicted amino acid ABC transporter, substrate-binding protein
Operon livK-livH-livM-livG-livF
  Site: AATTTTCTGATAATT at -66 (score 5.6)
  livK (SGO_1630): Branched-chain amino acids ABC transporter, substrate-binding protein (TC 3.A.1.4.1)
  livH (SGO_1629): Branched-chain amino acids ABC transporter, permease protein 1 (TC 3.A.1.4.1)
  livM (SGO_1628): Branched-chain amino acids ABC transporter, permease protein 2 (TC 3.A.1.4.1)
  livG (SGO_1627): Branched-chain amino acids ABC transporter, ATP-binding protein 1 (TC 3.A.1.4.1)
  livF (SGO_1626): Branched-chain amino acids ABC transporter, ATP-binding protein 2 (TC 3.A.1.4.1)
Operon thrA
  Site: AATTGTTTGAATAAT at -38 (score 4.5)
  thrA (SGO_1701): Aspartokinase (EC 2.7.2.4)

Biological process: Amino acid metabolism
Effector: Guanosine triphosphate; Branched-chain amino acids
Regulator family: CodY
Regulator locus tag: SGO_0431
Regulog: CodY - Streptococcaceae
